Klhl6 (MGI:MGI:2686922)
GO-CAM causal activity model. Organism: Mus musculus.

Annotated activities:
- Klhl6 acts causally upstream of or within response to bacterium [PMID 23012479]